RHEA:64544: L-tyrosine + holo-[ACP] + 7 malonyl-CoA + acetyl-CoA + 8 AH2 + 2 S-adenosyl-L-methionine + ATP + 4 H(+) = N-[(4E,6E,10S,12Z,14E)-6,10-dimethyl-3-oxohexadeca-4,6,12,14-tetraenoyl]-L-tyrosyl-[ACP] + 8 A + AMP + 2 S-adenosyl-L-homocysteine + 7 CO2 + diphosphate + 8 CoA + 6 H2O

Left side:
- L-tyrosine [L-tyrosine zwitterion]: CHEBI:58315; formula C9H11NO3, charge 0; SMILES [NH3+][C@@H](Cc1ccc(O)cc1)C(=O)[O-]
- holo-[ACP]: GENERIC:9685; reactive part O-(pantetheine-4'-phosphoryl)-L-serine residue (CHEBI:64479)
- acetyl-CoA [acetyl-CoA(4−)]: CHEBI:57288; formula C23H34N7O17P3S, charge -4; SMILES CC(=O)SCCNC(=O)CCNC(=O)[C@H](O)C(C)(C)COP(=O)([O-])OP(=O)([O-])OC[C@H]1O[C@@H](n2cnc3c(N)ncnc32)[C@H](O)[C@@H]1OP(=O)([O-])[O-]
- ATP [ATP(4−)]: CHEBI:30616; formula C10H12N5O13P3, charge -4; SMILES Nc1ncnc2c1ncn2[C@@H]1O[C@H](COP(=O)([O-])OP(=O)([O-])OP(=O)([O-])[O-])[C@@H](O)[C@H]1O
- 7 x malonyl-CoA [malonyl-CoA(5−)]: CHEBI:57384; formula C24H33N7O19P3S, charge -5; SMILES CC(C)(COP(=O)([O-])OP(=O)([O-])OC[C@H]1O[C@@H](n2cnc3c(N)ncnc32)[C@H](O)[C@@H]1OP(=O)([O-])[O-])[C@@H](O)C(=O)NCCC(=O)NCCSC(=O)CC(=O)[O-]
- 8 x AH2 [hydrogen donor]: CHEBI:17499; formula H2R, charge 0; SMILES [H]*[H]
- 2 x S-adenosyl-L-methionine [S-adenosyl-L-methionine zwitterion]: CHEBI:59789; formula C15H23N6O5S, charge 1; SMILES C[S+](CC[C@H]([NH3+])C(=O)[O-])C[C@H]1O[C@@H](n2cnc3c(N)ncnc32)[C@H](O)[C@@H]1O
- 4 x H(+) [hydron]: CHEBI:15378; formula H, charge 1; SMILES [H+]
Right side:
- N-[(4E,6E,10S,12Z,14E)-6,10-dimethyl-3-oxohexadeca-4,6,12,14-tetraenoyl]-L-tyrosyl-[ACP]: GENERIC:16623; reactive part O-(S-{N-[(4E,6E,10S,12Z,14E)-6,10-dimethyl-3-oxohexadeca-4,6,12,14-tetraenoyl]-L-tyrosyl}pantetheine-4'-phosphoryl)serine residue (CHEBI:155893)
- AMP [adenosine 5'-monophosphate(2−)]: CHEBI:456215; formula C10H12N5O7P, charge -2; SMILES Nc1ncnc2c1ncn2[C@@H]1O[C@H](COP(=O)([O-])[O-])[C@@H](O)[C@H]1O
- diphosphate [diphosphate(3−)]: CHEBI:33019; formula HO7P2, charge -3; SMILES O=P([O-])([O-])OP(=O)([O-])O
- 8 x A [hydrogen acceptor]: CHEBI:13193; formula R, charge 0; SMILES *
- 8 x CoA [coenzyme A(4−)]: CHEBI:57287; formula C21H32N7O16P3S, charge -4; SMILES CC(C)(COP(=O)([O-])OP(=O)([O-])OC[C@H]1O[C@@H](n2cnc3c(N)ncnc32)[C@H](O)[C@@H]1OP(=O)([O-])[O-])[C@@H](O)C(=O)NCCC(=O)NCCS
- 2 x S-adenosyl-L-homocysteine [S-adenosyl-L-homocysteine zwitterion]: CHEBI:57856; formula C14H20N6O5S, charge 0; SMILES Nc1ncnc2c1ncn2[C@@H]1O[C@H](CSCC[C@H]([NH3+])C(=O)[O-])[C@@H](O)[C@H]1O
- 7 x CO2 [carbon dioxide]: CHEBI:16526; formula CO2, charge 0; SMILES O=C=O
- 6 x H2O [water]: CHEBI:15377; formula H2O, charge 0; SMILES O
Reaction SMILES (left to right): [NH3+][C@@H](CC1=CC=C(O)C=C1)C(=O)[O-].*N[C@@H](COP(=O)([O-])OCC(C)(C)[C@@H](O)C(=O)NCCC(=O)NCCS)C(*)=O.CC(C)(COP(=O)([O-])OP(=O)([O-])OC[C@H]1O[C@@H](N2C=NC3=C2N=CN=C3N)[C@H](O)[C@@H]1OP(=O)([O-])[O-])[C@@H](O)C(=O)NCCC(=O)NCCSC(=O)CC(=O)[O-].CC(C)(COP(=O)([O-])OP(=O)([O-])OC[C@H]1O[C@@H](N2C=NC3=C2N=CN=C3N)[C@H](O)[C@@H]1OP(=O)([O-])[O-])[C@@H](O)C(=O)NCCC(=O)NCCSC(=O)CC(=O)[O-].CC(C)(COP(=O)([O-])OP(=O)([O-])OC[C@H]1O[C@@H](N2C=NC3=C2N=CN=C3N)[C@H](O)[C@@H]1OP(=O)([O-])[O-])[C@@H](O)C(=O)NCCC(=O)NCCSC(=O)CC(=O)[O-].CC(C)(COP(=O)([O-])OP(=O)([O-])OC[C@H]1O[C@@H](N2C=NC3=C2N=CN=C3N)[C@H](O)[C@@H]1OP(=O)([O-])[O-])[C@@H](O)C(=O)NCCC(=O)NCCSC(=O)CC(=O)[O-].CC(C)(COP(=O)([O-])OP(=O)([O-])OC[C@H]1O[C@@H](N2C=NC3=C2N=CN=C3N)[C@H](O)[C@@H]1OP(=O)([O-])[O-])[C@@H](O)C(=O)NCCC(=O)NCCSC(=O)CC(=O)[O-].CC(C)(COP(=O)([O-])OP(=O)([O-])OC[C@H]1O[C@@H](N2C=NC3=C2N=CN=C3N)[C@H](O)[C@@H]1OP(=O)([O-])[O-])[C@@H](O)C(=O)NCCC(=O)NCCSC(=O)CC(=O)[O-].CC(C)(COP(=O)([O-])OP(=O)([O-])OC[C@H]1O[C@@H](N2C=NC3=C2N=CN=C3N)[C@H](O)[C@@H]1OP(=O)([O-])[O-])[C@@H](O)C(=O)NCCC(=O)NCCSC(=O)CC(=O)[O-].CC(=O)SCCNC(=O)CCNC(=O)[C@H](O)C(C)(C)COP(=O)([O-])OP(=O)([O-])OC[C@H]1O[C@@H](N2C=NC3=C2N=CN=C3N)[C@H](O)[C@@H]1OP(=O)([O-])[O-].[H]*[H].[H]*[H].[H]*[H].[H]*[H].[H]*[H].[H]*[H].[H]*[H].[H]*[H].C[S+](CC[C@H]([NH3+])C(=O)[O-])C[C@H]1O[C@@H](N2C=NC3=C2N=CN=C3N)[C@H](O)[C@@H]1O.C[S+](CC[C@H]([NH3+])C(=O)[O-])C[C@H]1O[C@@H](N2C=NC3=C2N=CN=C3N)[C@H](O)[C@@H]1O.NC1=NC=NC2=C1N=CN2[C@@H]1O[C@H](COP(=O)([O-])OP(=O)([O-])OP(=O)([O-])[O-])[C@@H](O)[C@H]1O.[H+].[H+].[H+].[H+]>>*N[C@@H](COP(=O)([O-])OCC(C)(C)[C@@H](O)C(=O)NCCC(=O)NCCSC(=O)[C@H](CC1=CC=C(O)C=C1)NC(=O)CC(=O)/C=C/C(C)=C/CC[C@H](C)C/C=C\C=C\C)C(*)=O.*.*.*.*.*.*.*.*.NC1=NC=NC2=C1N=CN2[C@@H]1O[C@H](COP(=O)([O-])[O-])[C@@H](O)[C@H]1O.NC1=NC=NC2=C1N=CN2[C@@H]1O[C@H](CSCC[C@H]([NH3+])C(=O)[O-])[C@@H](O)[C@H]1O.NC1=NC=NC2=C1N=CN2[C@@H]1O[C@H](CSCC[C@H]([NH3+])C(=O)[O-])[C@@H](O)[C@H]1O.O=C=O.O=C=O.O=C=O.O=C=O.O=C=O.O=C=O.O=C=O.O=P([O-])([O-])OP(=O)([O-])O.CC(C)(COP(=O)([O-])OP(=O)([O-])OC[C@H]1O[C@@H](N2C=NC3=C2N=CN=C3N)[C@H](O)[C@@H]1OP(=O)([O-])[O-])[C@@H](O)C(=O)NCCC(=O)NCCS.CC(C)(COP(=O)([O-])OP(=O)([O-])OC[C@H]1O[C@@H](N2C=NC3=C2N=CN=C3N)[C@H](O)[C@@H]1OP(=O)([O-])[O-])[C@@H](O)C(=O)NCCC(=O)NCCS.CC(C)(COP(=O)([O-])OP(=O)([O-])OC[C@H]1O[C@@H](N2C=NC3=C2N=CN=C3N)[C@H](O)[C@@H]1OP(=O)([O-])[O-])[C@@H](O)C(=O)NCCC(=O)NCCS.CC(C)(COP(=O)([O-])OP(=O)([O-])OC[C@H]1O[C@@H](N2C=NC3=C2N=CN=C3N)[C@H](O)[C@@H]1OP(=O)([O-])[O-])[C@@H](O)C(=O)NCCC(=O)NCCS.CC(C)(COP(=O)([O-])OP(=O)([O-])OC[C@H]1O[C@@H](N2C=NC3=C2N=CN=C3N)[C@H](O)[C@@H]1OP(=O)([O-])[O-])[C@@H](O)C(=O)NCCC(=O)NCCS.CC(C)(COP(=O)([O-])OP(=O)([O-])OC[C@H]1O[C@@H](N2C=NC3=C2N=CN=C3N)[C@H](O)[C@@H]1OP(=O)([O-])[O-])[C@@H](O)C(=O)NCCC(=O)NCCS.CC(C)(COP(=O)([O-])OP(=O)([O-])OC[C@H]1O[C@@H](N2C=NC3=C2N=CN=C3N)[C@H](O)[C@@H]1OP(=O)([O-])[O-])[C@@H](O)C(=O)NCCC(=O)NCCS.CC(C)(COP(=O)([O-])OP(=O)([O-])OC[C@H]1O[C@@H](N2C=NC3=C2N=CN=C3N)[C@H](O)[C@@H]1OP(=O)([O-])[O-])[C@@H](O)C(=O)NCCC(=O)NCCS.[H]O[H].[H]O[H].[H]O[H].[H]O[H].[H]O[H].[H]O[H]
Status: approved, chemically balanced.

Enzymes curated in Swiss-Prot (3 proteins, 3 organisms):
- Neonectria sp. (strain DH2): iliA, Hybrid PKS-NRPS synthetase iliA (P0DO30; physiological direction left-to-right; experimental; PMID:31216742)
- Talaromyces variabilis (Penicillium variabile): iccA, Hybrid PKS-NRPS synthetase iccA (A0A482N9V7; physiological direction left-to-right; experimental; PMID:30905148)
- Trichoderma reesei (strain QM6a) (Filamentous fungus) (Hypocrea jecorina): iliA, Hybrid PKS-NRPS synthetase iliA (G0REX6; physiological direction left-to-right; experimental; PMID:34947016)

Literature: PMID:31216742, PMID:30905148
